A human signalling or metabolic network element (an asterisk marks a variant)

Definition:
PI+UDP-GlcNAc -- (PIGA+PIGC+PIGH+PIGP+PIGQ+PIGY+DPM2) >> PIGL >> PIGW >> (PIGM+PIGX) >> PIGV >> PIGN >> PIGB >> (PIGO+PIGF) >> (GPAA1+PIGK+PIGS+PIGT+PIGU) >> PGAP1*

Steps:
(1) PI+UDP-GlcNAc (1-Phosphatidyl-D-myo-inositol+UDP-N-acetyl-D-glucosamine) is processed by (PIGA+PIGC+PIGH+PIGP+PIGQ+PIGY+DPM2), then PIGL, then PIGW, then (PIGM+PIGX), then PIGV, then PIGN, then PIGB, then (PIGO+PIGF), then (GPAA1+PIGK+PIGS+PIGT+PIGU).
(2) The mutant PGAP1* fails to act on the product of (GPAA1+PIGK+PIGS+PIGT+PIGU).

Variants:
  80055v1  PGAP1 deficiency

Metabolites:
  1-Phosphatidyl-D-myo-inositol (C01194)
  UDP-N-acetyl-D-glucosamine (G10610)

Genes:
  PIGA; phosphatidylinositol glycan anchor biosynthesis class A (GeneID 5277)
  PIGC; phosphatidylinositol glycan anchor biosynthesis class C (GeneID 5279)
  PIGH; phosphatidylinositol glycan anchor biosynthesis class H (GeneID 5283)
  PIGP; phosphatidylinositol glycan anchor biosynthesis class P (GeneID 51227)
  PIGQ; phosphatidylinositol glycan anchor biosynthesis class Q (GeneID 9091)
  PIGY; phosphatidylinositol glycan anchor biosynthesis class Y (GeneID 84992)
  DPM2; dolichyl-phosphate mannosyltransferase subunit 2, regulatory (GeneID 8818)
  PIGL; phosphatidylinositol glycan anchor biosynthesis class L (GeneID 9487)
  PIGW; phosphatidylinositol glycan anchor biosynthesis class W (GeneID 284098)
  PIGM; phosphatidylinositol glycan anchor biosynthesis class M (GeneID 93183)
  PIGX; phosphatidylinositol glycan anchor biosynthesis class X (GeneID 54965)
  PIGV; phosphatidylinositol glycan anchor biosynthesis class V (GeneID 55650)
  PIGN; phosphatidylinositol glycan anchor biosynthesis class N (GeneID 23556)
  PIGB; phosphatidylinositol glycan anchor biosynthesis class B (GeneID 9488)
  PIGO; phosphatidylinositol glycan anchor biosynthesis class O (GeneID 84720)
  PIGF; phosphatidylinositol glycan anchor biosynthesis class F (GeneID 5281)
  GPAA1; glycosylphosphatidylinositol anchor attachment 1 (GeneID 8733)
  PIGK; phosphatidylinositol glycan anchor biosynthesis class K (GeneID 10026)
  PIGS; phosphatidylinositol glycan anchor biosynthesis class S (GeneID 94005)
  PIGT; phosphatidylinositol glycan anchor biosynthesis class T (GeneID 51604)
  PIGU; phosphatidylinositol glycan anchor biosynthesis class U (GeneID 128869)
  PGAP1; post-GPI attachment to proteins 1 (GeneID 80055)

The network described above: PGAP1 deficiency in GPI-anchor biosynthesis
KEGG network element N00749, Homo sapiens
Type: Variant

Network maps:
  GPI-anchor biosynthesis (nt06018)

Pathways:
  Glycosylphosphatidylinositol (GPI)-anchor biosynthesis (hsa00563)

Diseases:
  Inherited glycosylphosphatidylinositol deficiencies (H01489)
  Autosomal recessive mental retardation-42 (H01485)

References:
  Bosch DG et al. Cerebral visual impairment and intellectual disability caused by PGAP1 variants. Eur J Hum Genet 23:1689-93 (2015) doi:10.1038/ejhg.2015.42
